A KEGG ortholog group

[Functional classification]
- KEGG Orthology (KO) > Brite Hierarchies > Protein families: genetic information processing > Mitochondrial biogenesis
- Mitochondrial biogenesis > Mitochondrial DNA transcription, translation, and replication factors > Mitochondrial transcription and translation factors > Other mitochondrial DNA transcription and translation factors
- Mitochondrial biogenesis > Mitochondrial quality control factors > Mitochondrial respiratory chain complex assembly factors > Complex-III assembly factors

This ortholog is cytochrome b pre-mRNA-processing protein 3.
KEGG ortholog K17662
Symbol: CBP3, UQCC

[Genes in model organisms]
- Homo sapiens (human): UQCC1
- Mus musculus (house mouse): Uqcc1
- Drosophila melanogaster (fruit fly): Uqcc1
- Caenorhabditis elegans (nematode): C35D10.5
- Saccharomyces cerevisiae (budding yeast): CBP3
- Arabidopsis thaliana (thale cress): AT5G51220
- Rattus norvegicus (rat): Uqcc1
- Danio rerio (zebrafish): uqcc1
- Schizosaccharomyces pombe (fission yeast): cbp3
- Oryza sativa japonica (Japanese rice): 9268152

[References]
- Unoki M. Current and potential anticancer drugs targeting members of the UHRF1 complex including epigenetic modifiers. Recent Pat Anticancer Drug Discov 6:116-30 (2011) doi:10.2174/157489211793980024
